RHEA:12036: 3-(imidazol-5-yl)lactate dehydrogenase

Enzyme classification: EC 1.1.1.111, 3-(imidazol-5-yl)lactate dehydrogenase
Equation: (S)-3-(imidazol-5-yl)lactate + NAD(+) = 3-(imidazol-5-yl)pyruvate + NADH + H(+)
Left side:
- (S)-3-(imidazol-5-yl)lactate: CHEBI:57752; formula C6H7N2O3, charge -1; SMILES O=C([O-])[C@@H](O)Cc1cnc[nH]1
- NAD(+) [NAD(1−)]: CHEBI:57540; formula C21H26N7O14P2, charge -1; SMILES NC(=O)c1ccc[n+]([C@@H]2O[C@H](COP(=O)([O-])OP(=O)([O-])OC[C@H]3O[C@@H](n4cnc5c(N)ncnc54)[C@H](O)[C@@H]3O)[C@@H](O)[C@H]2O)c1
Right side:
- 3-(imidazol-5-yl)pyruvate: CHEBI:58133; formula C6H5N2O3, charge -1; SMILES O=C([O-])C(=O)Cc1cnc[nH]1
- NADH [NADH(2−)]: CHEBI:57945; formula C21H27N7O14P2, charge -2; SMILES NC(=O)C1=CN([C@@H]2O[C@H](COP(=O)([O-])OP(=O)([O-])OC[C@H]3O[C@@H](n4cnc5c(N)ncnc54)[C@H](O)[C@@H]3O)[C@@H](O)[C@H]2O)C=CC1
- H(+) [hydron]: CHEBI:15378; formula H, charge 1; SMILES [H+]
Reaction SMILES (left to right): O=C([O-])[C@@H](O)CC1=CN=CN1.NC(=O)C1=CC=C[N+]([C@@H]2O[C@H](COP(=O)([O-])OP(=O)([O-])OC[C@H]3O[C@@H](N4C=NC5=C4N=CN=C5N)[C@H](O)[C@@H]3O)[C@@H](O)[C@H]2O)=C1>>O=C([O-])C(=O)CC1=CN=CN1.NC(=O)C1=CN([C@@H]2O[C@H](COP(=O)([O-])OP(=O)([O-])OC[C@H]3O[C@@H](N4C=NC5=C4N=CN=C5N)[C@H](O)[C@@H]3O)[C@@H](O)[C@H]2O)C=CC1.[H+]
Status: approved, chemically balanced.
Cross-references: MetaCyc IMILACTDEHYDROG-RXN; KEGG R04185

Literature: PMID:4303364, PMID:4237631
